Possible Homo sapiens genes, matched automatically to the figure's text: AN, TLR7, TLR3, TLR9, MYD88, IRF9, MAVS, IRF3, IRF7, TNF, IL6, CXCL8, CCL2, CD86, CD80

Caption: Mechanisms of viral immune evasion in the placenta utilized by cytomegalovirus (CMV) and Zika virus. Adapted from “TLR Signaling Pathway”, by BioRender.com (Accessed on 6 February 2021). Retrieved from https://app.biorender.com/biorender-templates (Accessed on 6 February 2021).
Paper: Placental Immune Responses to Viruses: Molecular and Histo-Pathologic Perspectives. Kavita Narang, et al. Int J Mol Sci. 2021 Mar;22(6):2921. PMC7998619, F2
Pathway figure: Viral immune evasion in the placenta utilized by cytomegalovirus (CMV) and Zika virus
